alemtuzumab
Type: antibody
Organism: Homo sapiens
Identifier: DB00087

Targets:
- alemtuzumab (antibody) down-regulates the activity of CD52 by binding. PMID 15757437